# AraR regulon

Organism: Lactobacillus plantarum WCFS1
Source: RegPrecise 3
Regulator type: Transcription factor
Regulation mode: repressor
Size: 5 genes in 2 operons
Method: comparative genomics reconstruction; positions are relative to the first gene's start codon

Regulated operons:
Operon araE-araK-araD-araA
  Sites: TAATTTGTGCTGATAAAACA at -195 (score 4.7); TGATTTATACGTATAAATAT at -166 (score 6.5)
  araE (lp_3557): L-arabinose-proton symporter
  araK (lp_3556): Ribulokinase (EC 2.7.1.16)
  araD (lp_3555): L-ribulose-5-phosphate 4-epimerase (EC 5.1.3.4)
  araA (lp_3554): L-arabinose isomerase (EC 5.3.1.4)
Operon araR
  Site: TTATTGATGCGGATAAATTG at -234 (score 5.2)
  araR (lp_3558): Arabinoside utilization transcriptional repressor AraR, GntR family

Biological process: Arabinose utilization
Effector: Arabinose
Regulator family: GntR/Others
Regulator locus tag: lp_3558
Regulog: AraR - Lactobacillaceae
